Reaction: Avermectin A2b monosaccharide + dTDP-L-oleandrose <=> Avermectin A2b + dTDP
KEGG reaction R06495

## Equation
Avermectin A2b monosaccharide + dTDP-L-oleandrose <=> Avermectin A2b + dTDP

## Compounds
* dTDP (C00363, C10H16N2O11P2)
* dTDP-L-oleandrose (C11921, C17H28N2O14P2)
* Avermectin A2b monosaccharide (C11958, C41H62O12)
* Avermectin A2b (C11960, C48H74O15)

## Substrate-product pairs
* dTDP / dTDP-L-oleandrose (RC00005)
* Avermectin A2b monosaccharide / Avermectin A2b (RC00049)

## Pathways
* Biosynthesis of 12-, 14- and 16-membered macrolides (map00522)

## Enzymes
* (EC 2.4.1.-)

## Orthologs
* dTDP-L-oleandrosyltransferase (aveBI, K14375)

## Comment
* glycosyl transferase,AveB1
